Pathway figure: Hypothesied pathway showing the inhibitory mechanism of cyclin G2 on Wnt/Beta-catenin signaling through Dpr1
Paper: Cyclin G2 suppresses Wnt/β-catenin signaling and inhibits gastric cancer cell growth and migration through Dapper1. Jinlan Gao, et al. J Exp Clin Cancer Res. 2018;37:317. PMC6295076, F7
Text mining of the figure suggests these Homo sapiens genes: CCNG2, APC, GSK3B, CTNNB1

Caption: Hypothesied pathway showing the inhibitory mechanism of cyclin G2 on Wnt/β-catenin signaling through Dpr1. a Wnt ligands bind to Fzd and LRP co-receptor complexes, which in turn activates Dvl2. Dvl2 inhibits the activity of GSK-3β triggering β-catenin phosphorylation and preventing its degradation. Stabilized β-catenin activates gene expression of the Wnt/β-catenin signaling pathway and upregulates tumorigenesis. The inhibitory effect of Dpr1 on the Wnt/β-catenin signaling is blocked when phosphorylated by CKI. b Cyclin G2 interacts with Dpr1 and impacts its phosphorylation level, enhancing proteasome-dependent degradation of Dvl2. As a result, increasing the ability of GSK-3β to phosphorylate β-catenin and accelerate its degradation. This leads to suppression of Wnt/β-catenin signaling and inhibition of tumorigenesis of gastric cancer
